Pathway figure: Scheme of the AHR-E2F1-CHK1 axis, a novel anti-apoptotic signaling cascade in KC
Paper: Evidence for a novel anti-apoptotic pathway in human keratinocytes involving the aryl hydrocarbon receptor, E2F1, and checkpoint kinase 1. K Frauenstein, et al. Cell Death Differ. 2013 Oct;20(10):1425-1434. PMC3770322, F5
Automatic matches of the figure's words to Homo sapiens gene names (unchecked): IFI27, PSMD9, ZNRD2, DCTN6, TMED7, H3P23, E2F1, UBE2L3, CHEK1

Caption: Scheme of the AHR-E2F1-CHK1 axis, a novel anti-apoptotic signaling cascade in KC. (a) The AHR represses the expression of p27KIP1 and thereby maintains CDK2-dependent Rb phosphorylation. This in turn enables autoregulatory E2F1 expression as well as CHK1 expression. CHK1 ensures checkpoint control and enables cellular survival upon UVB exposure. (b) AHR inhibition results in an increased expression of CDK2-inhibitory p27KIP1 and the subsequent repression of E2F1 and CHK1 expression, respectively. The loss of CHK1 impairs proper checkpoint control and sensitizes UVB-damaged KC to apoptotic cell death
